Reaction: Phosphatidylcholine(18:1(9Z)/18:3(6Z,9Z,12Z)) (MNXM1093768) + 2 NADH (MNXM10) + 2 Ferricytochrome b5 (MNXM726596) + O2 (MNXM735438) = Phosphatidylcholine(18:1(9Z)/18:4(6Z,9Z,12Z,15Z)) (MNXM1093769) + 2 Ferrocytochrome b5 (MNXM726614) + 2 NAD(+) (MNXM8) + 2 H2O (WATER)
Not balanced or not checked.

The same reaction in each source database:
- BiGG: 2 H2O H2O + 2 Nicotinamide adenine dinucleotide + 2 Ferrocytochrome b5 + Phosphatidylcholine(18:1(9Z)/18:4(6Z,9Z,12Z,15Z)) = 2 Nicotinamide adenine dinucleotide - reduced + O2 O2 + 2 Ferricytochrome b5 + Phosphatidylcholine(18:1(9Z)/18:3(6Z,9Z,12Z))

Names: Omega-3 desaturase (18:1(9Z)/18:4(6Z,9Z,12Z,15Z))(PC sn-2)

Source identifiers: BiGG PCW3DS_OLE_STA_sn2_c
MetaNetX MNXR160460
